Kinetic measurements of one enzymatic reaction
Homo sapiens: deoxyhypusine synthase (EC 2.5.1.46), DHPS (P49366). Source: Reversal of the deoxyhypusine synthesis reaction. Generation of spermidine or homospermidine from deoxyhypusine by deoxyhypusine synthase (PMID 12788913).
  - forward direction; pH 9.5, 37 °C; concentration(unknown compound) 0.02 mg/ml, concentration([eIF5A-precursor]-deoxyhypusine) 6.3e-07 M, Km(Putrescine) 0.001118 ± 5e-06 M, Vmax 0.1437 ± 0.00297 M s^-1 g^-1, concentration(Putrescine) 0 to 0.0002 M, Vmax/Km(Putrescine) 130 s^-1 g^-1

Reaction: Putrescine + [eIF5A-precursor]-deoxyhypusine <-> Homospermidine + [eIF5A-precursor]-lysine (SABIO-RK)
MetaNetX Reaction: MNXR132980